Pathway: coenzyme A biosynthesis
Organism: Cytophaga hutchinsonii (strain ATCC 33406 / DSM 1761 / CIP 103989 / NBRC 15051 / NCIMB 9469 / D465)

Class: Cofactor biosynthesis

Sub-pathway: CoA from (R)-pantothenate
Step 1 of 5: Type III pantothenate kinase, gene coaX (CHU_3272), UniProt Q11Q02, EC 2.7.1.33
  (R)-pantothenate + ATP = (R)-4'-phosphopantothenate + ADP + H(+) [RHEA:16373]
  Cofactors: NH4(+), K(+)
  Location: Cytoplasm
  Function: Catalyzes the phosphorylation of pantothenate (Pan), the first step in CoA biosynthesis.
  Evidence for the pathway: by sequence model
Step 4 of 5: Phosphopantetheine adenylyltransferase, gene coaD (CHU_2667), UniProt Q11RP5, EC 2.7.7.3
  (R)-4'-phosphopantetheine + ATP + H(+) = 3'-dephospho-CoA + diphosphate [RHEA:19801]
  Cofactors: Mg(2+)
  Location: Cytoplasm
  Function: Reversibly transfers an adenylyl group from ATP to 4'-phosphopantetheine, yielding dephospho-CoA (dPCoA) and pyrophosphate.
  Evidence for the pathway: by sequence model
